MNXR155176: Transport of 5-S-Glutathionyl-L-Dopa

Reaction: H(+) (MNXM1) [side 1] + ADP (MNXM40333) [side 1] + 5-S-glutathionyl-L-DOPA (MNXM730975) [side 2] + phosphate (MNXM9) [side 1] = ATP (MNXM3) [side 1] + 5-S-glutathionyl-L-DOPA (MNXM730975) [side 1] + H2O (WATER) [side 1]
Mass and charge balanced. Transport between compartments.
Compounds:
- H(+) (MNXM1; mnx:PROTON), H, charge 1, SMILES [H+]
- ADP (MNXM40333; chebi:456216), C10H12N5O10P2, charge -3, SMILES NC1=NC=NC2=C1N=CN2[C@@H]1O[C@H](COP(=O)([O-])OP(=O)([O-])[O-])[C@@H](O)[C@H]1O
- 5-S-glutathionyl-L-DOPA (MNXM730975; biggM:CE5026), C19H25N4O10S, charge -1, SMILES [NH3+]C(CC1=CC(SC[C@H](NC(=O)CC[C@H]([NH3+])C(=O)[O-])C(=O)NCC(=O)[O-])=C(O)C(O)=C1)C(=O)[O-]
- phosphate (MNXM9; chebi:43474), HO4P, charge -2, SMILES [H]OP(=O)([O-])[O-]
- ATP (MNXM3; chebi:30616), C10H12N5O13P3, charge -4, SMILES NC1=NC=NC2=C1N=CN2[C@@H]1O[C@H](COP(=O)([O-])OP(=O)([O-])OP(=O)([O-])[O-])[C@@H](O)[C@H]1O
- H2O (WATER; mnx:WATER), H2O, charge 0, SMILES [H]O[H]

The same reaction in each source database:
- BiGG CE5026t (Transport of 5-S-Glutathionyl-L-Dopa): ADP C10H12N5O10P2 [cytosol] + H+ [cytosol] + Phosphate [cytosol] + 5-S-glutathionyl-L-DOPA [extracellular] = ATP C10H12N5O13P3 [cytosol] + H2O H2O [cytosol] + 5-S-glutathionyl-L-DOPA [cytosol]
- VMH CE5026t: Water [cytosol] + ATP [cytosol] + 5-S-glutathionyl-L-DOPA [cytosol] => h [cytosol] + ADP [cytosol] + hydrogenphosphate [cytosol] + 5-S-glutathionyl-L-DOPA [extracellular]
